hesperitin glycoside biosynthesis

Organisms with evidence: Arabidopsis thaliana, Citrus maxima
Source: MetaCyc

Identifier: PWY-5105
Pathway class: Flavanone Biosynthesis
Linked pathways: (2S)-eriodictyol -> luteolin biosynthesis
Expected taxonomic range: Gunneridae
Expected taxonomic range: Rutaceae

Reaction steps:
1. S-adenosyl-L-methionine + (2S)-eriodictyol => H+ + (2S)-hesperetin + S-adenosyl-L-homocysteine (EC 2.1.1.-; RXN-7754)
   enzyme: eriodictyol 4'-O-methyltransferase [Arabidopsis thaliana], encoded by CCoAOMT7 (At4g26220); cofactors: Mg2+
2. UDP-α-D-glucose + (2S)-hesperetin => hesperitin-7-O-β-D-glucoside + UDP (EC 2.4.1.185; RXN-7755)
   enzyme: UDP-glucose:hesperitin-7-O-β-D-glucosyltransferase, gene not recorded (protein flavanone 7-O-glucosyltransferase)
   enzyme: UDP-glucose:hesperitin-7-O-β-D-glucosyltransferase, gene not recorded (protein flavanone 7-O-glucosyltransferase); inhibited by UDP
3. UDP-β-L-rhamnose + hesperitin-7-O-β-D-glucoside => H+ + UDP + hesperidin (EC 2.4.1.236; RXN-7759)
   enzyme: UDP-L-rhamnose:hesperitin- 7-O-β-D-glucoside-2''-O-β-L-rhamnosyltransferase, gene not recorded (protein 1,2 rhamnosyltransferase)
   enzyme: UDP-L-rhamnose:hesperetin-7-O-glucoside 6''-O-alpha-L-rhamnosyltransferase [Citrus maxima], encoded by C12RT1
4. UDP-β-L-rhamnose + hesperitin-7-O-β-D-glucoside => neohesperidin + UDP + H+ (EC 2.4.1.-; RXN-7760)
   enzyme: UDP-L-rhamnose:hesperetin-7-O-glucoside 22''-O-alpha-L-rhamnosyltransferase, gene not recorded (protein flavanone 7-O-glucoside-6"-O-rhamnosyltransferase)
   follows step 2

Genes (2): CCoAOMT7, C12RT1
